One subsystem of Sco-GEM, a genome-scale metabolic model of Streptomyces coelicolor A3(2): 41 reactions and 36 genes.
The model file names no subsystems; reactions are grouped by the subsystem or pathway that their identifiers have in BiGG, VMH, KEGG or MetaCyc, so a group may be only a fragment of its pathway.

1. acetyl-CoA C-acyltransferase (butanoyl-CoA) (r), EC 2.3.1.16
   3-Oxohexanoyl-CoA + CoA → Acetyl-CoA + Butanoyl-CoA  (cytoplasm)
   Genes: 2SCG61.06c [SCO1324] or SC1C3.15c [SCO6027] or SCO6701 or pcaF [SCO6967]
   Rhea 31114; KEGG R01177; MetaNetX MNXR95196

2. acetyl-CoA C-acetyltransferase, EC 2.3.1.9
   2 Acetyl-CoA ⇌ Acetoacetyl-CoA + CoA  (cytoplasm)
   Genes: SCE25.20 [SCO3079] or SCD35.09 [SCO4502] or SC8F4.03 [SCO5399] or SC5F2A.14 [SCO6731] or SC6A5.37 [SCO6788]
   Rhea 21039; KEGG R00238; MetaNetX MNXR95194

3. 3-hydroxyacyl-CoA dehydrogenase (acetoacetyl-CoA), EC 1.1.1.35
   Acetoacetyl-CoA + H+ + NADH ⇌ (S)-3-Hydroxybutanoyl-CoA + NAD+  (cytoplasm)
   Genes: SC5F2A.15 [SCO6732] or SCBAC19F3.11 [SCO0984]
   KEGG R01975; MetaNetX MNXR100541

4. 3-hydroxyacyl-CoA dehydratase (3-hydroxybutanoyl-CoA), EC 4.2.1.17
   (S)-3-Hydroxybutanoyl-CoA ⇌ Crotonoyl-CoA + H2O  (cytoplasm)
   Genes: SC5F2A.15 [SCO6732] or SCD10.16 [SCO4384]
   Rhea 26561; KEGG R03026; MetaNetX MNXR97883

5. acyl-CoA dehydrogenase (butanoyl-CoA), EC 1.3.8.7
   Crotonoyl-CoA + FADH2 → Butanoyl-CoA + FAD  (cytoplasm)
   Genes: SCI30A.11 [SCO1690] or SCO2774 or SCO6787
   Rhea 30734; KEGG R01175; MetaNetX MNXR95302

6. acetyl-CoA acyltransferase (hexadecanoyl-CoA) (r), EC 2.3.1.16
   3-Oxooctadecanoyl-CoA + CoA ⇌ Acetyl-CoA + Palmitoyl-CoA (n-C16:0CoA)  (cytoplasm)
   Genes: 2SCG61.06c [SCO1324] or SC1C3.15c [SCO6027] or SCO6701 or pcaF [SCO6967]
   MetaNetX MNXR95204

7. acetyl-CoA carboxylase, EC 6.4.1.2
   Acetyl-CoA + ATP + Bicarbonate → ADP + H+ + Malonyl-CoA + Phosphate  (cytoplasm)
   Genes: (SCC24.16 [SCO2445] or (SC1C2.16 [SCO5535] and SC1C2.17 [SCO5536])) and (SCO2777 or SCO4921 or SCO6271)
   Rhea 11311; KEGG R00742; MetaNetX MNXR95219

8. Malonyl-CoA-ACP transacylase, EC 2.3.1.39
   acyl carrier protein + Malonyl-CoA ⇌ CoA + Malonyl-[acyl-carrier protein]  (cytoplasm)
   Genes: SCO2387 and (acpP [SCO2389] or SCF11.29c [SCO0549] or 2SCG18.14c [SCO1267] or 2SCG18.19c [SCO1272])
   KEGG R01626; MetaNetX MNXR101421

9. beta-ketoacyl-ACP synthase, EC 2.3.1.179
   Acetyl-ACP + H+ + Malonyl-[acyl-carrier protein] → acyl carrier protein + Acetoacetyl-ACP + CO2  (cytoplasm)
   Genes: SCO0548 or SCO2390 or SCO1266 or SCO3248
   KEGG R04355; MetaNetX MNXR100912

10. Acetyl-CoA ACP transacylase, EC 2.3.1.180
   acyl carrier protein + Acetyl-CoA ⇌ Acetyl-ACP + CoA  (cytoplasm)
   Genes: (SCO1271 or SCO2388 or SCO6564) and (acpP [SCO2389] or SCF11.29c [SCO0549] or 2SCG18.14c [SCO1267] or 2SCG18.19c [SCO1272])
   KEGG R01624; MetaNetX MNXR95376

11. beta-ketoacyl-ACP synthase (2), EC 2.3.1.180
   Acetyl-CoA + H+ + Malonyl-[acyl-carrier protein] → Acetoacetyl-ACP + CO2 + CoA  (cytoplasm)
   Genes: (SCO1271 or SCO2388 or SCO6564 or SCO3246 or SCO6826 or SCP1233B) and (acpP [SCO2389] or SCF11.29c [SCO0549] or 2SCG18.14c [SCO1267] or 2SCG18.19c [SCO1272])
   KEGG R10707; MetaNetX MNXR100913

12. Malonyl-ACP decarboxylase, EC 4.1.1.87
   H+ + Malonyl-[acyl-carrier protein] → Acetyl-ACP + CO2  (cytoplasm)
   Genes: SCO0548
   KEGG R09482; MetaNetX MNXR101327

13. acetyl-CoA C-acyltransferase (hexanoyl-CoA) (r), EC 2.3.1.16
   3-Oxooctanoyl-CoA + CoA → Acetyl-CoA + Hexanoyl-CoA (n-C6:0CoA)  (cytoplasm)
   Genes: 2SCG61.06c [SCO1324] or SC1C3.15c [SCO6027] or SCO6701 or pcaF [SCO6967]
   Rhea 31206; KEGG R04747; MetaNetX MNXR109092, MNXR95197

14. acetyl-CoA C-acyltransferase (octanoyl-CoA) (r), EC 2.3.1.16
   3-Oxodecanoyl-CoA + CoA → Acetyl-CoA + Octanoyl-CoA (n-C8:0CoA)  (cytoplasm)
   Genes: 2SCG61.06c [SCO1324] or SC1C3.15c [SCO6027] or SCO6701 or pcaF [SCO6967]
   Rhea 31090; KEGG R03778; MetaNetX MNXR95198

15. acetyl-CoA C-acyltransferase (decanoyl-CoA) (r), EC 2.3.1.16
   3-Oxododecanoyl-CoA + CoA → Acetyl-CoA + Decanoyl-CoA (n-C10:0CoA)  (cytoplasm)
   Genes: 2SCG61.06c [SCO1324] or SC1C3.15c [SCO6027] or SCO6701 or pcaF [SCO6967]
   Rhea 31186; KEGG R04742; MetaNetX MNXR95199, MNXR95200

16. acetyl-CoA C-acyltransferase (dodecanoyl-CoA) (r), EC 2.3.1.16
   3-Oxotetradecanoyl-CoA + CoA → Acetyl-CoA + Dodecanoyl-CoA (n-C12:0CoA)  (cytoplasm)
   Genes: 2SCG61.06c [SCO1324] or SC1C3.15c [SCO6027] or SCO6701 or pcaF [SCO6967]
   Rhea 31094; KEGG R03858; MetaNetX MNXR95201

17. acetyl-CoA C-acyltransferase (tetradecanoyl-CoA) (r), EC 2.3.1.16
   3-Oxohexadecanoyl-CoA + CoA → Acetyl-CoA + Tetradecanoyl-CoA (n-C14:0CoA)  (cytoplasm)
   Genes: 2SCG61.06c [SCO1324] or SC1C3.15c [SCO6027] or SCO6701 or pcaF [SCO6967]
   Rhea 18164; KEGG R03991; MetaNetX MNXR95203

18. acyl-CoA dehydrogenase (octadecanoyl-CoA), EC 1.3.99.3
   FAD + Stearoyl-CoA (n-C18:0CoA) ⇌ FADH2 + trans-Octadec-2-enoyl-CoA  (cytoplasm)
   Genes: SCI30A.11 [SCO1690] or SCO2774 or SCO6787
   MetaNetX MNXR95317

19. 3-cis-2-trans-enoyl-CoA isomerase, EC 5.3.3.8
   Octadecenoyl-CoA (n-C18:1CoA) ⇌ trans-Octadec-2-enoyl-CoA  (cytoplasm)
   Genes: SC5F2A.15 [SCO6732]
   MetaNetX MNXR96942

20. 3-hydroxyacyl-CoA dehydratase (3-hydroxyoctadecanoyl-CoA), EC 1.2.1.41
   (S)-3-Hydroxyoctadecanoyl-CoA ⇌ H2O + trans-Octadec-2-enoyl-CoA  (cytoplasm)
   Genes: SC5F2A.15 [SCO6732] or SCD10.16 [SCO4384]
   Rhea 35350; KEGG R07760; MetaNetX MNXR103466, MNXR97893

21. 3-cis-2-trans-enoyl-CoA isomerase, EC 5.3.3.8
   Tetradecenoyl-CoA (n-C14:1CoA) ⇌ trans-Tetradec-2-enoyl-CoA  (cytoplasm)
   Genes: SC5F2A.15 [SCO6732]
   MetaNetX MNXR96940

22. acyl-CoA dehydrogenase (tetradecanoyl-CoA), EC 1.3.8.7
   FADH2 + trans-Tetradec-2-enoyl-CoA → FAD + Tetradecanoyl-CoA (n-C14:0CoA)  (cytoplasm)
   Genes: SCI30A.11 [SCO1690] or SCO2774 or SCO6787
   Rhea 47319; KEGG R03990; MetaNetX MNXR95300

23. 3-hydroxyacyl-CoA dehydratase (3-hydroxytetradecanoyl-CoA), EC 4.2.1.17
   (S)-3-Hydroxytetradecanoyl-CoA ⇌ H2O + trans-Tetradec-2-enoyl-CoA  (cytoplasm)
   Genes: SC5F2A.15 [SCO6732] or SCD10.16 [SCO4384]
   Rhea 31174; KEGG R04740; MetaNetX MNXR97891

24. 3-cis-2-trans-enoyl-CoA isomerase, EC 5.3.3.8
   Hexadecenoyl-CoA (n-C16:1CoA) ⇌ trans-Hexadec-2-enoyl-CoA  (cytoplasm)
   Genes: SC5F2A.15 [SCO6732]
   MetaNetX MNXR96941

25. acyl-CoA dehydrogenase (hexadecanoyl-CoA), EC 1.3.8.7
   FADH2 + trans-Hexadec-2-enoyl-CoA → FAD + Palmitoyl-CoA (n-C16:0CoA)  (cytoplasm)
   Genes: SCI30A.11 [SCO1690] or SCO2774 or SCO6787
   Rhea 43451; KEGG R01279; MetaNetX MNXR95301

26. 3-hydroxyacyl-CoA dehydratase (3-hydroxyhexadecanoyl-CoA), EC 4.2.1.17
   (S)-3-Hydroxyhexadecanoyl-CoA ⇌ H2O + trans-Hexadec-2-enoyl-CoA  (cytoplasm)
   Genes: SC5F2A.15 [SCO6732] or SCD10.16 [SCO4384]
   Rhea 31166; KEGG R04738; MetaNetX MNXR97892

27. 3-hydroxyacyl-CoA dehydrogenase (3-oxohexanoyl-CoA), EC 1.1.1.35
   3-Oxohexanoyl-CoA + H+ + NADH ⇌ (S)-3-Hydroxyhexanoyl-CoA + NAD+  (cytoplasm)
   Genes: SC5F2A.15 [SCO6732] or SCBAC19F3.11 [SCO0984]
   Rhea 31146; KEGG R04748; MetaNetX MNXR100543

28. 3-hydroxyacyl-CoA dehydratase (3-hydroxyhexanoyl-CoA), EC 4.2.1.17
   (S)-3-Hydroxyhexanoyl-CoA ⇌ H2O + trans-Hex-2-enoyl-CoA  (cytoplasm)
   Genes: SC5F2A.15 [SCO6732] or SCD10.16 [SCO4384]
   Rhea 30550; KEGG R04749; MetaNetX MNXR97886

29. acyl-CoA dehydrogenase (hexanoyl-CoA), EC 1.3.8.7
   FADH2 + trans-Hex-2-enoyl-CoA → FAD + Hexanoyl-CoA (n-C6:0CoA)  (cytoplasm)
   Genes: SCI30A.11 [SCO1690] or SCO2774 or SCO6787
   Rhea 43467; KEGG R04751; MetaNetX MNXR95303, MNXR109093

30. 3-hydroxyacyl-CoA dehydrogenase (3-oxooctanoyl-CoA), EC 1.1.1.35
   3-Oxooctanoyl-CoA + H+ + NADH ⇌ (S)-3-Hydroxyoctanoyl-CoA + NAD+  (cytoplasm)
   Genes: SC5F2A.15 [SCO6732] or SCBAC19F3.11 [SCO0984]
   Rhea 31198; KEGG R04745; MetaNetX MNXR118593, MNXR100544

31. 3-hydroxyacyl-CoA dehydratase (3-hydroxyoctanoyl-CoA), EC 4.2.1.17
   (S)-3-Hydroxyoctanoyl-CoA ⇌ H2O + trans-Oct-2-enoyl-CoA  (cytoplasm)
   Genes: SC5F2A.15 [SCO6732] or SCD10.16 [SCO4384]
   Rhea 31202; KEGG R04746; MetaNetX MNXR118594, MNXR97888

32. acyl-CoA dehydrogenase (octanoyl-CoA), EC 1.3.8.7
   FADH2 + trans-Oct-2-enoyl-CoA → FAD + Octanoyl-CoA (n-C8:0CoA)  (cytoplasm)
   Genes: SCI30A.11 [SCO1690] or SCO2774 or SCO6787
   Rhea 48183; KEGG R03777; MetaNetX MNXR95304

33. 3-hydroxyacyl-CoA dehydrogenase (3-oxodecanoyl-CoA), EC 1.1.1.35
   3-Oxodecanoyl-CoA + H+ + NADH ⇌ (S)-3-Hydroxydecanoyl-CoA + NAD+  (cytoplasm)
   Genes: SC5F2A.15 [SCO6732] or SCBAC19F3.11 [SCO0984]
   Rhea 31190; KEGG R04743; MetaNetX MNXR100545

34. 3-hydroxyacyl-CoA dehydratase (3-hydroxydecanoyl-CoA), EC 4.2.1.17
   (S)-3-Hydroxydecanoyl-CoA ⇌ trans-Dec-2-enoyl-CoA + H2O  (cytoplasm)
   Genes: SC5F2A.15 [SCO6732] or SCD10.16 [SCO4384]
   Rhea 31194; KEGG R04744; MetaNetX MNXR97889

35. acyl-CoA dehydrogenase (decanoyl-CoA), EC 1.3.8.7
   trans-Dec-2-enoyl-CoA + FADH2 → Decanoyl-CoA (n-C10:0CoA) + FAD  (cytoplasm)
   Genes: SCI30A.11 [SCO1690] or SCO2774 or SCO6787
   Rhea 48179; KEGG R04754; MetaNetX MNXR95298, MNXR109095

36. 3-hydroxyacyl-CoA dehydrogenase (3-oxododecanoyl-CoA), EC 1.1.1.35
   3-Oxododecanoyl-CoA + H+ + NADH ⇌ (S)-3-Hydroxydodecanoyl-CoA + NAD+  (cytoplasm)
   Genes: SC5F2A.15 [SCO6732] or SCBAC19F3.11 [SCO0984]
   Rhea 31182; KEGG R04741; MetaNetX MNXR100546

37. 3-hydroxyacyl-CoA dehydratase (3-hydroxydodecanoyl-CoA), EC 4.2.1.17
   (S)-3-Hydroxydodecanoyl-CoA ⇌ trans-Dodec-2-enoyl-CoA + H2O  (cytoplasm)
   Genes: SC5F2A.15 [SCO6732] or SCD10.16 [SCO4384]
   Rhea 31078; KEGG R04170; MetaNetX MNXR97890

38. acyl-CoA dehydrogenase (dodecanoyl-CoA), EC 1.3.8.7
   trans-Dodec-2-enoyl-CoA + FADH2 → Dodecanoyl-CoA (n-C12:0CoA) + FAD  (cytoplasm)
   Genes: SCI30A.11 [SCO1690] or SCO2774 or SCO6787
   Rhea 47299; KEGG R03857; MetaNetX MNXR95299

39. 3-hydroxyacyl-CoA dehydrogenase (3-oxotetradecanoyl-CoA), EC 1.1.1.35
   3-Oxotetradecanoyl-CoA + H+ + NADH ⇌ (S)-3-Hydroxytetradecanoyl-CoA + NAD+  (cytoplasm)
   Genes: SC5F2A.15 [SCO6732] or SCBAC19F3.11 [SCO0984]
   Rhea 31170; KEGG R04739; MetaNetX MNXR100547

40. 3-hydroxyacyl-CoA dehydrogenase (3-oxohexadecanoyl-CoA), EC 1.1.1.35
   3-Oxohexadecanoyl-CoA + H+ + NADH ⇌ (S)-3-Hydroxyhexadecanoyl-CoA + NAD+  (cytoplasm)
   Genes: SC5F2A.15 [SCO6732] or SCBAC19F3.11 [SCO0984]
   Rhea 31162; KEGG R04737; MetaNetX MNXR100548

41. 3-hydroxyacyl-CoA dehydrogenase (3-oxooctadecanoyl-CoA), EC 1.1.1.35
   3-Oxooctadecanoyl-CoA + H+ + NADH ⇌ (S)-3-Hydroxyoctadecanoyl-CoA + NAD+  (cytoplasm)
   Genes: SC5F2A.15 [SCO6732] or SCBAC19F3.11 [SCO0984]
   MetaNetX MNXR100549

Genes: SCE25.20, SCD35.09, SC8F4.03, SC5F2A.14, SC6A5.37, 2SCG61.06c, SC1C3.15c, SCO6701, pcaF, SCC24.16, SC1C2.16, SC1C2.17, SCO2777, SCO4921, SCO6271, SCI30A.11, SCO2774, SCO6787, SCO1271, SCO2388, SCO6564, acpP, SCF11.29c, 2SCG18.14c, 2SCG18.19c, SC5F2A.15, SCD10.16, SCBAC19F3.11, SCO0548, SCO2390, SCO1266, SCO3248, SCO3246, SCO6826, SCP1233B, SCO2387

Subsystem: Membrane Lipid Metabolism